One subsystem of iAF987, a genome-scale metabolic model of Geobacter metallireducens GS-15: 74 reactions and 104 genes.

1. Acetate kinase, EC 2.7.2.15, 2.7.2.1
   Acetate + ATP <=> Acetyl phosphate + ADP  (cytosol)
   Genes: ackA

2. Phosphotransacetylase, EC 2.3.1.8
   Acetyl-CoA + Phosphate <=> Acetyl phosphate + Coenzyme A  (cytosol)
   Genes: pta

3. Acetyl-CoA synthetase, EC 6.2.1.1
   Acetate + ATP + Coenzyme A => Acetyl-CoA + AMP + Diphosphate  (cytosol)
   Genes: acsA

4. Citrate synthase, EC 2.3.3.16, 2.3.3.1, 2.3.3.3
   Acetyl-CoA + H2O + Oxaloacetate => Citrate + Coenzyme A + H+  (cytosol)
   Genes: gltA

5. ATP-Citrate lyase, EC 4.1.3.6, 2.3.3.8
   ATP + Citrate + Coenzyme A => Acetyl-CoA + ADP + Oxaloacetate + Phosphate  (cytosol)
   Genes: Gmet_0305 and Gmet_0306

6. Pyruvate synthase
   Coenzyme A + Ferredoxin (oxidized form 4:2) + Pyruvate <=> Acetyl-CoA + CO2 + Ferredoxin (reduced form 4:2) + H+  (cytosol)
   Genes: por

7. Pyruvate synthase
   Coenzyme A + 2 Flavodoxin semi oxidized + Pyruvate <=> Acetyl-CoA + CO2 + 2 Flavodoxin reduced + H+  (cytosol)
   Genes: por

8. Succinyl-CoA:acetate CoA transferase, EC 2.8.3.18
   Acetate + Succinyl-CoA <=> Acetyl-CoA + Succinate  (cytosol)
   Genes: ato-1 or ato-2

9. Fumarate reductase / succinate dehydrogenase (irreversible) (periplasmic, membrane potential dissipating)
   2 H+ [periplasm] + Menaquinone 8 [cytosol] + Succinate [cytosol] <=> Fumarate [cytosol] + 2 H+ [cytosol] + Menaquinol 8 [cytosol]
   Genes: (frdB and frdA and frdC) or (sdhA and sdhB and sdhE)

10. Fumarase, EC 4.2.1.2
   Fumarate + H2O <=> L-Malate  (cytosol)
   Genes: fumB

11. Malate dehydrogenase, EC 1.1.1.37, 1.1.1.299
   L-Malate + Nicotinamide adenine dinucleotide <=> H+ + Nicotinamide adenine dinucleotide - reduced + Oxaloacetate  (cytosol)
   Genes: mdh

12. Phosphoenolpyruvate carboxykinase (GTP), EC 4.1.1.32
   GTP + Oxaloacetate => CO2 + GDP + Phosphoenolpyruvate  (cytosol)
   Genes: Gmet_3169 or pckA

13. Enolase, EC 4.2.1.11
   D-Glycerate 2-phosphate <=> H2O + Phosphoenolpyruvate  (cytosol)
   Genes: eno

14. Phosphoenolpyruvate carboxylase, EC 4.1.1.31
   CO2 + H2O + Phosphoenolpyruvate => H+ + Oxaloacetate + Phosphate  (cytosol)
   Genes: Gmet_0304

15. Phosphoenolpyruvate carboxykinase, EC 4.1.1.49
   ATP + Oxaloacetate => ADP + CO2 + Phosphoenolpyruvate  (cytosol)
   Genes: Gmet_3169 or pckA

16. Pyruvate kinase, EC 2.7.1.40
   ADP + H+ + Phosphoenolpyruvate => ATP + Pyruvate  (cytosol)
   Genes: pyk

17. Pyruvate carboxylase, EC 6.4.1.1
   ATP + Bicarbonate + Pyruvate => ADP + H+ + Oxaloacetate + Phosphate  (cytosol)
   Genes: pyc

18. Pyruvate dehydrogenase, EC 1.8.1.4, 1.2.1.51, 1.2.4.1, 2.3.1.12
   Coenzyme A + Nicotinamide adenine dinucleotide + Pyruvate => Acetyl-CoA + CO2 + Nicotinamide adenine dinucleotide - reduced  (cytosol)
   Genes: (lpdA-2 and (pdhB and pdhA) and aceF) or (lpdA-1 and (pdhB and pdhA) and aceF)

19. Pyruvate,phosphate dikinase., EC 2.7.9.1
   ATP + Phosphate + Pyruvate => AMP + H+ + Phosphoenolpyruvate + Diphosphate  (cytosol)
   Genes: ppdK

20. Phosphoenolpyruvate synthase, EC 2.7.9.2
   ATP + H2O + Pyruvate => AMP + 2 H+ + Phosphoenolpyruvate + Phosphate  (cytosol)
   Genes: ppsA

21. Malic enzyme (NADP), EC 1.1.1.40
   L-Malate + Nicotinamide adenine dinucleotide phosphate => CO2 + Nicotinamide adenine dinucleotide phosphate - reduced + Pyruvate  (cytosol)
   Genes: maeB

22. 3-oxoacid CoA-transferase (Succinyl-CoA: acetoacetate), EC 2.8.3.5
   Acetoacetate + Succinyl-CoA <=> Acetoacetyl-CoA + Succinate  (cytosol)
   Genes: (atoD and atoA) or Gmet_2054 or Gmet_3294 or Gmet_3304

23. 3-oxoacid CoA-transferase (Succinyl-CoA: 4-hydroxybutanoate)
   Gamma-hydroxybutyrate + Succinyl-CoA <=> 4-Hydroxybutanoyl-CoA + Succinate  (cytosol)
   Genes: Gmet_2054 or Gmet_3294 or Gmet_3304

24. 4-hydroxybutanoyl-CoA dehydratase
   4-Hydroxybutanoyl-CoA => H2O + Vinylacetyl-CoA  (cytosol)
   Genes: Gmet_2215

25. Vinylacetyl-CoA Delta-isomerase, EC 5.3.3.3
   Vinylacetyl-CoA <=> Crotonoyl-CoA  (cytosol)
   Genes: Gmet_2215

26. Propanoyl-CoA: succinate CoA-transferase, EC 2.8.3.1
   Propanoyl-CoA + Succinate <=> Propionate (n-C3:0) + Succinyl-CoA  (cytosol)
   Genes: Gmet_1125

27. Acetyl-CoA synthase (propionate), EC 6.2.1.17
   ATP + Coenzyme A + Propionate (n-C3:0) => AMP + Propanoyl-CoA + Diphosphate  (cytosol)
   Genes: acsA

28. Propionyl-CoA carboxylase, EC 6.4.1.3
   ATP + Bicarbonate + Propanoyl-CoA => ADP + H+ + (S)-Methylmalonyl-CoA + Phosphate  (cytosol)
   Genes: Gmet_3248 and Gmet_3249

29. Phosphate acetyltransferase, EC 2.3.1.8, 2.3.1.222
   Phosphate + Propanoyl-CoA <=> Coenzyme A + Propanoyl phosphate  (cytosol)
   Genes: pta

30. Propionate kinase, EC 2.7.2.15
   ADP + Propanoyl phosphate <=> ATP + Propionate (n-C3:0)  (cytosol)
   Genes: ackA or Gmet_0149

31. Methylmalonyl-CoA mutase, EC 5.4.99.2
   Succinyl-CoA <=> (R)-Methylmalonyl-CoA  (cytosol)
   Genes: (Gmet_1574 and Gmet_3251) or (Gmet_2208 and Gmet_2209)

32. 2-ketoglutarate ferredoxin oxidoreductase
   2-Oxoglutarate + Coenzyme A + Ferredoxin (oxidized form 4:2) <=> CO2 + Ferredoxin (reduced form 4:2) + H+ + Succinyl-CoA  (cytosol)
   Genes: korD and korA and korB and korC

33. Succinyl-coA reductase (NADPH), EC 1.2.1.76
   H+ + Nicotinamide adenine dinucleotide phosphate - reduced + Succinyl-CoA <=> Coenzyme A + Nicotinamide adenine dinucleotide phosphate + Succinic semialdehyde  (cytosol)
   Genes: gabD

34. Gamma-hydroxybutyrate dehydrogenase (NADPH), EC 1.1.1.-
   H+ + Nicotinamide adenine dinucleotide phosphate - reduced + Succinic semialdehyde <=> Gamma-hydroxybutyrate + Nicotinamide adenine dinucleotide phosphate  (cytosol)
   Genes: ghr

35. Succinate-semialdehyde dehydrogenase (NADP), EC 1.2.1.79, 1.2.1.16
   H2O + Nicotinamide adenine dinucleotide phosphate + Succinic semialdehyde => 2 H+ + Nicotinamide adenine dinucleotide phosphate - reduced + Succinate  (cytosol)
   Genes: gabD

36. Succinyl-CoA synthetase (ADP-forming), EC 6.2.1.5
   ATP + Coenzyme A + Succinate <=> ADP + Phosphate + Succinyl-CoA  (cytosol)
   Genes: (sucD-3 and sucC-3) or (sucC-1 and sucD-1) or (sucD-2 and sucC-2)

37. Aconitase (half-reaction A, Citrate hydro-lyase), EC 4.2.1.3
   Citrate <=> Cis-Aconitate + H2O  (cytosol)
   Genes: acnA or acnB or Gmet_2763

38. Aconitase (half-reaction B, Isocitrate hydro-lyase), EC 4.2.1.3
   Cis-Aconitate + H2O <=> Isocitrate  (cytosol)
   Genes: acnA or acnB or Gmet_2763

39. Isocitrate dehydrogenase (NADP), EC 1.1.1.42
   Isocitrate + Nicotinamide adenine dinucleotide phosphate <=> 2-Oxoglutarate + CO2 + Nicotinamide adenine dinucleotide phosphate - reduced  (cytosol)
   Genes: icd

40. 2-Oxogluterate dehydrogenase, EC 1.2.1.52, 2.3.1.61, 1.8.1.4, 1.2.4.2
   2-Oxoglutarate + Coenzyme A + Nicotinamide adenine dinucleotide => CO2 + Nicotinamide adenine dinucleotide - reduced + Succinyl-CoA  (cytosol)
   Genes: (lpdA-2 and sucA and sucB) or (lpdA-1 and sucA and sucB)

41. Butyrate kinase, EC 2.7.2.7
   ATP + Butyrate (n-C4:0) <=> ADP + Butanoyl phosphate  (cytosol)
   Genes: buk-1 or pcmL/buk-2

42. Phosphate butyryltransferase, EC 2.3.1.19
   Butanoyl-CoA + Phosphate <=> Butanoyl phosphate + Coenzyme A  (cytosol)
   Genes: ptb

43. Carbamate kinase, EC 2.7.2.2
   ATP + CO2 + Ammonium => ADP + Carbamoyl phosphate + 2 H+  (cytosol)
   Genes: cpkA

44. 1,3-propanediol dehydrogenase, EC 1.1.1.202
   3-Hydroxypropanal + H+ + Nicotinamide adenine dinucleotide - reduced <=> 1,3-Propanediol + Nicotinamide adenine dinucleotide  (cytosol)
   Genes: Gmet_1046 or Gmet_1053

45. Glucose-1-phosphate adenylyltransferase, EC 2.7.7.27
   ATP + D-Glucose 1-phosphate + H+ => ADPglucose + Diphosphate  (cytosol)
   Genes: Gmet_2768

46. Glycerol kinase, EC 2.7.1.30
   ATP + Glycerol => ADP + Glycerol 3-phosphate + H+  (cytosol)
   Genes: glpK

47. Hexokinase (D-glucose:ATP), EC 2.7.1.1, 2.7.1.2
   ATP + D-Glucose => ADP + D-Glucose 6-phosphate + H+  (cytosol)
   Genes: Gmet_1639

48. Glucose 6-phosphate dehydrogenase, EC 1.1.1.363, 1.1.1.49
   D-Glucose 6-phosphate + Nicotinamide adenine dinucleotide phosphate <=> 6-phospho-D-glucono-1,5-lactone + H+ + Nicotinamide adenine dinucleotide phosphate - reduced  (cytosol)
   Genes: zwf

49. 6-phosphogluconolactonase, EC 3.1.1.31
   6-phospho-D-glucono-1,5-lactone + H2O => 6-Phospho-D-gluconate + H+  (cytosol)
   Genes: pgl

50. Phosphogluconate dehydrogenase, EC 1.1.1.44, 1.1.1.351
   6-Phospho-D-gluconate + Nicotinamide adenine dinucleotide phosphate => CO2 + Nicotinamide adenine dinucleotide phosphate - reduced + D-Ribulose 5-phosphate  (cytosol)
   Genes: gnd

51. Ribulose 5-phosphate 3-epimerase, EC 5.1.3.1
   D-Ribulose 5-phosphate <=> D-Xylulose 5-phosphate  (cytosol)
   Genes: rpe

52. Transketolase, EC 2.2.1.1
   Alpha-D-Ribose 5-phosphate + D-Xylulose 5-phosphate <=> Glyceraldehyde 3-phosphate + Sedoheptulose 7-phosphate  (cytosol)
   Genes: (tklA and tklB) or tkt

53. Fructose-bisphosphate aldolase, EC 4.1.2.13
   D-Fructose 1,6-bisphosphate <=> Dihydroxyacetone phosphate + Glyceraldehyde 3-phosphate  (cytosol)
   Genes: Gmet_1761 or Gmet_2383

54. Glycerol 3 phosphate dehydrogenase  NAD, EC 1.1.1.8, 1.1.1.94
   Dihydroxyacetone phosphate + H+ + Nicotinamide adenine dinucleotide - reduced => Glycerol 3-phosphate + Nicotinamide adenine dinucleotide  (cytosol)
   Genes: gpsA

55. Glycerol-3-phosphate dehydrogenase (NADP), EC 1.1.1.94
   Dihydroxyacetone phosphate + H+ + Nicotinamide adenine dinucleotide phosphate - reduced => Glycerol 3-phosphate + Nicotinamide adenine dinucleotide phosphate  (cytosol)
   Genes: gpsA

56. Glycerol-3-phosphate dehydrogenase (FAD), EC 1.1.99.5, 1.1.5.3
   Dihydroxyacetone phosphate + Flavin adenine dinucleotide reduced => Flavin adenine dinucleotide oxidized + Glycerol 3-phosphate  (cytosol)
   Genes: glpA

57. Triose-phosphate isomerase, EC 5.3.1.1
   Dihydroxyacetone phosphate <=> Glyceraldehyde 3-phosphate  (cytosol)
   Genes: tpi

58. Glyceraldehyde-3-phosphate dehydrogenase, EC 1.2.1.12, 1.2.1.59
   Glyceraldehyde 3-phosphate + Nicotinamide adenine dinucleotide + Phosphate <=> 3-Phospho-D-glyceroyl phosphate + H+ + Nicotinamide adenine dinucleotide - reduced  (cytosol)
   Genes: gapA or gapB

59. Phosphoglycerate kinase, EC 2.7.2.3
   3-Phospho-D-glycerate + ATP <=> 3-Phospho-D-glyceroyl phosphate + ADP  (cytosol)
   Genes: pgk

60. Transaldolase, EC 2.2.1.2
   Glyceraldehyde 3-phosphate + Sedoheptulose 7-phosphate <=> D-Erythrose 4-phosphate + D-Fructose 6-phosphate  (cytosol)
   Genes: Gmet_0497

61. Transketolase, EC 2.2.1.1
   D-Erythrose 4-phosphate + D-Xylulose 5-phosphate <=> D-Fructose 6-phosphate + Glyceraldehyde 3-phosphate  (cytosol)
   Genes: (tklA and tklB) or tkt

62. Mannose-6-phosphate isomerase, EC 5.3.1.8
   D-Mannose 6-phosphate <=> D-Fructose 6-phosphate  (cytosol)
   Genes: Gmet_2471 or Gmet_3178

63. Phosphofructokinase, EC 2.7.1.11
   ATP + D-Fructose 6-phosphate => ADP + D-Fructose 1,6-bisphosphate + H+  (cytosol)
   Genes: pfk-1 or pfk-2

64. Fructose-bisphosphatase, EC 3.1.3.11
   D-Fructose 1,6-bisphosphate + H2O => D-Fructose 6-phosphate + Phosphate  (cytosol)
   Genes: fbp

65. Glucose-6-phosphate isomerase, EC 5.3.1.9
   D-Glucose 6-phosphate <=> D-Fructose 6-phosphate  (cytosol)
   Genes: pgi

66. Ribose-5-phosphate isomerase, EC 5.3.1.6
   Alpha-D-Ribose 5-phosphate <=> D-Ribulose 5-phosphate  (cytosol)
   Genes: rpiB-2 or rpiB-1

67. Phosphoglucomutase, EC 5.4.2.2, 5.4.2.8, 5.4.2.5
   D-Glucose 1-phosphate <=> D-Glucose 6-phosphate  (cytosol)
   Genes: Gmet_0135 or Gmet_0990

68. Mercury(II) reductase
   Mercury charged 2 + Nicotinamide adenine dinucleotide phosphate - reduced <=> H+ + Mercury (uncharged) + Nicotinamide adenine dinucleotide phosphate  (cytosol)
   Genes: lpdA-3

69. Isobutyryl-CoA mutase, EC 5.4.99.13
   Butanoyl-CoA <=> Isobutyryl-CoA  (cytosol)
   Genes: (Gmet_2208 and Gmet_2209) or (Gmet_1574 and Gmet_3251)

70. Phosphomannomutase, EC 5.4.2.8
   D-Mannose 1-phosphate <=> D-Mannose 6-phosphate  (cytosol)
   Genes: Gmet_0135 or Gmet_0990

71. Phosphoglycerate mutase, EC 5.4.2.1, 5.4.2.11, 5.4.2.12
   D-Glycerate 2-phosphate <=> 3-Phospho-D-glycerate  (cytosol)
   Genes: gpmA or Gmet_1428 or gpmI

72. Phosphopentomutase, EC 5.4.2.7, 5.4.2.2
   Alpha-D-Ribose 1-phosphate <=> Alpha-D-Ribose 5-phosphate  (cytosol)
   Genes: Gmet_0990 or Gmet_0135

73. Ribokinase, EC 2.7.1.15
   ATP + D-Ribose => ADP + H+ + Alpha-D-Ribose 5-phosphate  (cytosol)
   Genes: Gmet_2812

74. Thioredoxin reductase (NADPH), EC 1.8.1.9, 1.6.4.5
   H+ + Nicotinamide adenine dinucleotide phosphate - reduced + Oxidized thioredoxin => Nicotinamide adenine dinucleotide phosphate + Reduced thioredoxin  (cytosol)
   Genes: trxB

Genes: Gmet_2215, acnA, acnB, Gmet_2763, Gmet_0305, Gmet_0306, ackA, acsA, lpdA-2, sucA, sucB, lpdA-1, buk-1, pcmL/buk-2, cpkA, gltA, Gmet_1046, Gmet_1053, eno, Gmet_1761, Gmet_2383, fbp, Gmet_2768, frdB, frdA, frdC, sdhA, sdhB, sdhE, fumB, glpK, gpsA, glpA, zwf, gapA, gapB, gnd, ghr, Gmet_1639, Gmet_2471, Gmet_3178, lpdA-3, mdh, maeB, Gmet_1574, Gmet_3251, Gmet_2208, Gmet_2209, atoD, atoA, Gmet_2054, Gmet_3294, Gmet_3304, korD, korA, korB, korC, Gmet_0135, Gmet_0990, ptb, pyc, pdhB, pdhA, aceF, Gmet_3169, pckA, pfk-1, pfk-2, pgi, pgk, pgl, gpmA, Gmet_1428, gpmI, por, icd, Gmet_3248, Gmet_3249, Gmet_1125, ppdK, Gmet_0149, Gmet_0304, ppsA, Gmet_2812, rpe, rpiB-2, rpiB-1, gabD, pta, ato-1, ato-2, sucD-3, sucC-3, sucC-1, sucD-1, sucD-2, sucC-2, pyk, Gmet_0497, tklA, tklB, tkt, tpi, trxB

Subsystem: Central Metabolism